RHEA:33299: deoxyhypusine synthase

Enzyme classification: EC 2.5.1.46, deoxyhypusine synthase
Equation: [eIF5A protein]-L-lysine + spermidine = [eIF5A protein]-deoxyhypusine + propane-1,3-diamine
Left side:
- [eIF5A protein]-L-lysine: GENERIC:10143; reactive part L-lysine residue (CHEBI:29969)
- spermidine [spermidine(3+)]: CHEBI:57834; formula C7H22N3, charge 3; SMILES [NH3+]CCCC[NH2+]CCC[NH3+]
Right side:
- [eIF5A protein]-deoxyhypusine: GENERIC:10144; reactive part deoxyhypusine residue (CHEBI:82657)
- propane-1,3-diamine [trimethylenediaminium]: CHEBI:57484; formula C3H12N2, charge 2; SMILES [NH3+]CCC[NH3+]
Reaction SMILES (left to right): *N[C@@H](CCCC[NH3+])C(*)=O.[NH3+]CCCC[NH2+]CCC[NH3+]>>*N[C@@H](CCCC[NH2+]CCCC[NH3+])C(*)=O.[NH3+]CCC[NH3+]
Status: approved, chemically balanced.
Gene Ontology function: GO:0034038 deoxyhypusine synthase activity
Cross-references: MetaCyc 2.5.1.46-RXN; KEGG R05329
Comment: Multi-step reaction: RHEA:19905 + RHEA:52988 + RHEA:52992 + RHEA:52996

Enzymes curated in Swiss-Prot (61 proteins, 58 organisms):
- Homo sapiens (Human): DHPS, Deoxyhypusine synthase (P49366; experimental; PMID:30661771)
- Leishmania donovani: Deoxyhypusine synthase (B5APK2; experimental; PMID:19880510)
- Saccharomyces cerevisiae (strain ATCC 204508 / S288c) (Baker's yeast): DYS1, Deoxyhypusine synthase (P38791; experimental; PMID:7629166)
- Trypanosoma brucei brucei (strain 927/4 GUTat10.1): DHSc, Deoxyhypusine synthase (Q38BX0; experimental; PMID:23525104)
- Aeropyrum pernix (strain ATCC 700893 / DSM 11879 / JCM 9820 / NBRC 100138 / K1): dys, Probable deoxyhypusine synthase (Q9YE72)
- Arabidopsis thaliana (Mouse-ear cress): DHS, Deoxyhypusine synthase (Q9FI94)
- Archaeoglobus fulgidus (strain ATCC 49558 / DSM 4304 / JCM 9628 / NBRC 100126 / VC-16): dys2, Probable deoxyhypusine synthase 2 (O27984); dys1, Probable deoxyhypusine synthase 1 (O28088)
- Bos taurus (Bovine): DHPS, Deoxyhypusine synthase (Q6EWQ6)
- Brassica napus (Rape): DHS, Deoxyhypusine synthase (Q6RJS2)
- Caenorhabditis elegans: dhps-1, Deoxyhypusine synthase (Q9XXJ0; by similarity)
- Candida glabrata (strain ATCC 2001 / BCRC 20586 / JCM 3761 / NBRC 0622 / NRRL Y-65 / CBS 138) (Yeast) (Nakaseomyces glabratus): DYS1, Deoxyhypusine synthase (Q6FRN2)
- Debaryomyces hansenii (strain ATCC 36239 / CBS 767 / BCRC 21394 / JCM 1990 / NBRC 0083 / IGC 2968) (Yeast) (Torulaspora hansenii): DYS1, Deoxyhypusine synthase (Q6BJH5)
- Dianthus caryophyllus (Carnation) (Clove pink): DHS, Deoxyhypusine synthase (Q9AXQ8)
- Dictyostelium discoideum (Social amoeba): dhps, Probable deoxyhypusine synthase (Q54MQ7)
- Drosophila melanogaster (Fruit fly): CG8005, Probable deoxyhypusine synthase (Q9VSF4)
- Encephalitozoon cuniculi (strain GB-M1) (Microsporidian parasite): DYS1, Deoxyhypusine synthase (Q8SQN2)
- Eremothecium gossypii (strain ATCC 10895 / CBS 109.51 / FGSC 9923 / NRRL Y-1056) (Yeast) (Ashbya gossypii): DYS1, Deoxyhypusine synthase (Q75EW4)
- Halobacterium salinarum (strain ATCC 29341 / DSM 671 / R1): dys, Probable deoxyhypusine synthase (B0R5L2; by sequence model)
- Halobacterium salinarum (strain ATCC 700922 / JCM 11081 / NRC-1) (Halobacterium halobium): dys, Probable deoxyhypusine synthase (Q9HPX2)
- Ignicoccus hospitalis (strain KIN4/I / DSM 18386 / JCM 14125): dys, Probable deoxyhypusine synthase (A8AA61; by sequence model)
- Kluyveromyces lactis (strain ATCC 8585 / CBS 2359 / DSM 70799 / NBRC 1267 / NRRL Y-1140 / WM37) (Yeast) (Candida sphaerica): DYS1, Deoxyhypusine synthase (Q6CNG7)
- Metallosphaera sedula (strain ATCC 51363 / DSM 5348 / JCM 9185 / NBRC 15509 / TH2): dys, Probable deoxyhypusine synthase (A4YHK6; by sequence model)
- Methanocaldococcus jannaschii (strain ATCC 43067 / DSM 2661 / JAL-1 / JCM 10045 / NBRC 100440) (Methanococcus jannaschii): dys, Probable deoxyhypusine synthase (Q58224)
- Methanococcus vannielii (strain ATCC 35089 / DSM 1224 / JCM 13029 / OCM 148 / SB): dys, Probable deoxyhypusine synthase (A6URC0; by sequence model)
- Methanopyrus kandleri (strain AV19 / DSM 6324 / JCM 9639 / NBRC 100938): dys, Probable deoxyhypusine synthase (Q8TXD7; by sequence model)
- Methanosarcina acetivorans (strain ATCC 35395 / DSM 2834 / JCM 12185 / C2A): dys2, Probable deoxyhypusine synthase 2 (Q8TLM3); dys1, Probable deoxyhypusine synthase 1 (Q8TS38)
- Methanosarcina mazei (strain ATCC BAA-159 / DSM 3647 / Goe1 / Go1 / JCM 11833 / OCM 88) (Methanosarcina frisia): dys1, Probable deoxyhypusine synthase 1 (Q8PV89); dys2, Probable deoxyhypusine synthase 2 (Q8Q051)
- Methanosarcina thermophila: dys, Probable deoxyhypusine synthase (Q977X6)
- Methanothermobacter thermautotrophicus (strain ATCC 29096 / DSM 1053 / JCM 10044 / NBRC 100330 / Delta H) (Methanobacterium thermoautotrophicum): dys, Probable deoxyhypusine synthase (O26230)
- Mus musculus (Mouse): Dhps, Deoxyhypusine synthase (Q3TXU5)
- Musa acuminata (Banana) (Musa cavendishii): DHS, Deoxyhypusine synthase (Q9AXQ9)
- Neurospora crassa (strain ATCC 24698 / 74-OR23-1A / CBS 708.71 / DSM 1257 / FGSC 987): dys-1, Deoxyhypusine synthase (P49365)
- Nicotiana tabacum (Common tobacco): DHS1, Deoxyhypusine synthase (Q9SC80)
- Picrophilus torridus (strain ATCC 700027 / DSM 9790 / JCM 10055 / NBRC 100828 / KAW 2/3): dys, Probable deoxyhypusine synthase (Q6KZL5; by sequence model)
- Pyrobaculum aerophilum (strain ATCC 51768 / DSM 7523 / JCM 9630 / CIP 104966 / NBRC 100827 / IM2): dys, Probable deoxyhypusine synthase (Q8ZT09)
- Pyrobaculum calidifontis (strain DSM 21063 / JCM 11548 / VA1): dys, Probable deoxyhypusine synthase (A3MVC9; by sequence model)
- Pyrococcus abyssi (strain GE5 / Orsay): dys, Probable deoxyhypusine synthase (Q9V0N5)
- Pyrococcus furiosus (strain ATCC 43587 / DSM 3638 / JCM 8422 / Vc1): dys, Probable deoxyhypusine synthase (Q8U407; by sequence model)
- Pyrococcus horikoshii (strain ATCC 700860 / DSM 12428 / JCM 9974 / NBRC 100139 / OT-3): dys, Probable deoxyhypusine synthase (O50105)
- Rattus norvegicus (Rat): Dhps, Deoxyhypusine synthase (Q6AY53)
- Saccharolobus islandicus (strain L.S.2.15 / Lassen #1) (Sulfolobus islandicus): dys, Probable deoxyhypusine synthase (C3MPN8; by sequence model)
- Saccharolobus islandicus (strain M.14.25 / Kamchatka #1) (Sulfolobus islandicus): dys, Probable deoxyhypusine synthase (C3MYN2; by sequence model)
- Saccharolobus islandicus (strain M.16.27) (Sulfolobus islandicus): dys, Probable deoxyhypusine synthase (C3N5B4; by sequence model)
- Saccharolobus islandicus (strain M.16.4 / Kamchatka #3) (Sulfolobus islandicus): dys, Probable deoxyhypusine synthase (C4KGY0; by sequence model)
- Saccharolobus islandicus (strain Y.G.57.14 / Yellowstone #1) (Sulfolobus islandicus): dys, Probable deoxyhypusine synthase (C3NDW8; by sequence model)
- Saccharolobus islandicus (strain Y.N.15.51 / Yellowstone #2) (Sulfolobus islandicus): dys, Probable deoxyhypusine synthase (C3NHT5; by sequence model)
- Saccharolobus solfataricus (strain ATCC 35092 / DSM 1617 / JCM 11322 / P2) (Sulfolobus solfataricus): dys, Probable deoxyhypusine synthase (Q97ZF1)
- Schizosaccharomyces pombe (strain 972 / ATCC 24843) (Fission yeast): SPBC1271.04c, Probable deoxyhypusine synthase (O94337)
- Senecio vernalis (Spring groundsel): DHS1, Deoxyhypusine synthase (Q9SC14)
- Solanum lycopersicum (Tomato) (Lycopersicon esculentum): DHS, Deoxyhypusine synthase (Q9AXR0)
- Sulfolobus acidocaldarius (strain ATCC 33909 / DSM 639 / JCM 8929 / NBRC 15157 / NCIMB 11770): dys, Probable deoxyhypusine synthase (Q4J978; by sequence model)
- Sulfurisphaera tokodaii (strain DSM 16993 / JCM 10545 / NBRC 100140 / 7) (Sulfolobus tokodaii): dys, Probable deoxyhypusine synthase (Q971T3)
- Thermococcus gammatolerans (strain DSM 15229 / JCM 11827 / EJ3): dys, Probable deoxyhypusine synthase (C5A5L0; by sequence model)
- Thermococcus kodakarensis (strain ATCC BAA-918 / JCM 12380 / KOD1) (Pyrococcus kodakaraensis (strain KOD1)): dys, Probable deoxyhypusine synthase (Q5JEY0; by sequence model)
- Thermococcus onnurineus (strain NA1): dys, Probable deoxyhypusine synthase (B6YVB1; by sequence model)
- Thermoplasma acidophilum (strain ATCC 25905 / DSM 1728 / JCM 9062 / NBRC 15155 / AMRC-C165): dys, Probable deoxyhypusine synthase (Q9HL74)
- Thermoplasma volcanium (strain ATCC 51530 / DSM 4299 / JCM 9571 / NBRC 15438 / GSS1): dys, Probable deoxyhypusine synthase (Q97BN6)
- Yarrowia lipolytica (strain CLIB 122 / E 150) (Yeast) (Candida lipolytica): DYS1, Deoxyhypusine synthase (Q6CG56)

Literature: PMID:9285092, PMID:10734052, PMID:7673224, PMID:2108161, PMID:10542236, PMID:9188485, PMID:7592594, PMID:10028184, PMID:10611289
